A compound

## Properties
Formula: C8H16O
Exact mass: 128.1201
Mol weight: 128.21

## Classification
Lipids > FA  Fatty acyls > FA05 Fatty alcohols

This compound is 1-Octen-3-ol.
KEGG compound C14272

## Cross-references
CAS: 3391-86-4
PubChem: 17395272
ChEBI: 34118
LIPIDMAPS: LMFA05000090
KNApSAcK: C00029423
NIKKAJI: J34.615B
